Organism: Saccharolobus islandicus (strain M.16.4 / Kamchatka #3) (Sulfolobus islandicus)

Sub-pathway: glycine from L-serine
Step 1 of 1: Serine hydroxymethyltransferase, gene glyA (M164_1580), UniProt C4KHW7, EC 2.1.2.-
  Cofactors: pyridoxal 5'-phosphate
  Location: Cytoplasm
  Function: Catalyzes the reversible interconversion of serine and glycine with a modified folate serving as the one-carbon carrier. Also exhibits a pteridine-independent aldolase activity toward beta-hydroxyamino acids, producing glycine and aldehydes, via a retro-aldol mechanism.
  Evidence for the pathway: by sequence model

Pathway: glycine biosynthesis (amino-acid biosynthesis) in Saccharolobus islandicus (strain M.16.4 / Kamchatka #3) (Sulfolobus islandicus).
